Transport, extracellular in Homo sapiens (part 7 of 11)
Subsystem of Recon 2, a genome-scale metabolic model of Homo sapiens, version 2.04. It holds 1550 reactions and 255 genes.

- 2 Sodium [extracellular space] + Chloride [extracellular space] + trans-4-hydroxy-L-proline [extracellular space] → 2 Sodium [cytosol] + Chloride [cytosol] + trans-4-hydroxy-L-proline [cytosol]. transport of L-OH-Proline by the apical IMINO amino acid transporters in kidney and intestine, encoded by SLC6A20 and CLTRN. PMID 19657969, 15632147, 18195088, 18400692, 19184091, 16052352. IMINO transporter is suggested to be a candidate for iminoglycinuria (PMID: 16052352). Associted with collectrin in kidney.
- trans-4-hydroxy-L-proline [extracellular space] ⇌ trans-4-hydroxy-L-proline [mitochondrion]. Transport of trans-4-hydroxy-L-proline, no gene assigned.
- iodide [extracellular space] ⇌ iodide [cytosol]. Iodide uniport, encoded by SLC5A8. PMID 1217270.
- 2 Sodium [extracellular space] + iodide [extracellular space] ⇌ 2 Sodium [cytosol] + iodide [cytosol]. Na+ / iodide cotransport, encoded by SLC5A5. PMID 10893432, 11034615, 12679487, 12748858, 15546855, 8559252, 8806637, 9341168.
- H2O [cytosol] + 2 Chloride [extracellular space] → H2O [extracellular space] + 2 Chloride [cytosol]. chloride transport via hydroxide countertransport (2:1), encoded by (SLC26A6) or (SLC26A6) or (SLC26A6). PMID 12759755.
- 2 Chloride [extracellular space] + oxalate(2-) [cytosol] → 2 Chloride [cytosol] + oxalate(2-) [extracellular space]. chloride transport via oxalate countertransport (2:1), encoded by (SLC26A6) or (SLC26A6) or (SLC26A6). PMID 12759755.
- 2 Bicarbonate [cytosol] + oxalate(2-) [extracellular space] → 2 Bicarbonate [extracellular space] + oxalate(2-) [cytosol]. oxalate transport via bicarbonate countertransport, encoded by (SLC26A2) or (SLC26A1) or (SLC26A1) or (SLC26A1) or (SLC26A3). PMID 12759755.
- Bicarbonate [cytosol] + leukotriene C4(2-) [extracellular space] ⇌ Bicarbonate [extracellular space] + leukotriene C4(2-) [cytosol]. leukotriene C4 transport via bicarbonate countertransport, encoded by (SLCO1B1) or (SLCO1B3). PMID 10358072, 12507753, 9334206.
- Bicarbonate [cytosol] + prostaglandin D2(1-) [extracellular space] ⇌ Bicarbonate [extracellular space] + prostaglandin D2(1-) [cytosol]. prostaglandin transport via bicarbonate countertransport, encoded by SLCO2A1. PMID 12507753, 8787677, 9334206.
- Bicarbonate [cytosol] + prostaglandin E1(1-) [extracellular space] ⇌ Bicarbonate [extracellular space] + prostaglandin E1(1-) [cytosol]. prostaglandin transport via bicarbonate countertransport, encoded by SLCO2A1. PMID 12507753, 8787677, 9334206.
- Bicarbonate [cytosol] + prostaglandin E2(1-) [extracellular space] ⇌ Bicarbonate [extracellular space] + prostaglandin E2(1-) [cytosol]. prostaglandin transport via bicarbonate countertransport, encoded by (SLCO4A1) or (SLCO2A1) or (SLCO3A1) or (SLCO1A2). PMID 12507753, 8787677, 9334206.
- Bicarbonate [cytosol] + prostaglandin H2(1-) [extracellular space] ⇌ Bicarbonate [extracellular space] + prostaglandin H2(1-) [cytosol]. Prostaglandin H2 transport, no gene assigned. PMID 12827517, 12883891, 9187257.
- Bicarbonate [cytosol] + prostaglandin I2(1-) [extracellular space] ⇌ Bicarbonate [extracellular space] + prostaglandin I2(1-) [cytosol]. Prostaglandin I2 transport, no gene assigned. PMID 12827517, 12883891, 9187257.
- Bicarbonate [cytosol] + taurocholate [extracellular space] ⇌ Bicarbonate [extracellular space] + taurocholate [cytosol]. taurocholate transport via bicarbonate countertransport, encoded by (SLCO4A1) or (SLCO1A2) or (SLCO1B3) or (SLCO1B1). PMID 12507753, 9007731, 9334206.
- Bicarbonate [cytosol] + L-thyroxine [extracellular space] ⇌ Bicarbonate [extracellular space] + L-thyroxine [cytosol]. T4 transport via bicarbonate countertransport, encoded by (SLCO1C1) or (SLCO1A2) or (SLCO4A1) or (SLCO1B1). PMID 12507753, 9007731, 9334206.
- Bicarbonate [cytosol] + 3,3',5-triiodo-L-thyronine [extracellular space] ⇌ Bicarbonate [extracellular space] + 3,3',5-triiodo-L-thyronine [cytosol]. T3 transport via bicarbonate countertransport, encoded by (SLCO1B3) or (SLCO4A1) or (SLCO1B1) or (SLCO1A2) or (SLCO1C1). PMID 12507753, 9007731, 9334206.
- Bicarbonate [extracellular space] + 2 Sodium [extracellular space] → Bicarbonate [cytosol] + 2 Sodium [cytosol]. Anion Exchanger (AE) TCDB:2.A.31.2.8, encoded by SLC4A5. PMID 14722772.
- 2 Bicarbonate [cytosol] + sulfate [extracellular space] → 2 Bicarbonate [extracellular space] + sulfate [cytosol]. sulfate transport via bicarbonate countertransport, encoded by (SLC26A7) or (SLC26A9) or (SLC26A2) or (SLC26A7) or (SLC26A8) or (SLC26A11) or (SLC26A1) or (SLC26A8) or (SLC26A1) or (SLC26A1) or (SLC26A9) or (SLC26A3). PMID 12759755.
- Bicarbonate [cytosol] + Reduced glutathione [cytosol] + dopaminium(1+) [extracellular space] ⇌ Bicarbonate [extracellular space] + dopaminium(1+) [cytosol] + Reduced glutathione [extracellular space]. Resistance-Nodulation-Cell Division (RND) TCDB:2.A.60.1.14, encoded by SLCO1A2. PMID 14579113.
- 2 Sodium [extracellular space] + dopaminium(1+) [extracellular space] ⇌ 2 Sodium [cytosol] + dopaminium(1+) [cytosol]. Dopamine reversible transport in via sodium symport (1:2), encoded by (SLC6A2) or (SLC6A3). PMID 12719981.
- dopaminium(1+) [extracellular space] ⇌ dopaminium(1+) [cytosol]. Dopamine uniport, encoded by (SLC22A3) or (SLC22A2) or (SLC22A2) or (SLC22A5). PMID 12883891. SAB electrogenic, Na indepdendent & rev NJ
- H2O [cytosol] + ATP [cytosol] + dopaminium(1+) [cytosol] → ADP [cytosol] + H+ [cytosol] + phosphate [cytosol] + dopaminium(1+) [extracellular space]. Dopamine secretion via secretory vesicle (ATP driven), encoded by (SLC18A1) or (SLC18A2). PMID 12827358, 15383652. SAB This reaction represents the ATP driven secretion of dopa from the cell.  It leaves out the vesicle because that is not a compartment.  ATP:H ratio is assumed as 1:3 for vacuolar ATPase and substrate:h ratio is 1:2.  This gives a 3:2 ratio for substrate:ATP
- Bicarbonate [cytosol] + arachidonate [extracellular space] + Reduced glutathione [cytosol] ⇌ Bicarbonate [extracellular space] + arachidonate [cytosol] + Reduced glutathione [extracellular space]. Resistance-Nodulation-Cell Division (RND) TCDB:2.A.60.1.2, encoded by SLCO2A1. PMID 11076394, 11076396, 14579113.
- arachidonate [extracellular space] ⇌ arachidonate [cytosol]. fatty acid transport via diffusion, encoded by SLC27A5. PMID 11788354, 12864740.
- Sodium [cytosol] + arachidonate [cytosol] ⇌ Sodium [extracellular space] + arachidonate [extracellular space]. fatty acid electroneutral transport, encoded by SLC27A5. PMID 10479480, 12856180, 15522816. electroneutral transport NJ
- Bicarbonate [cytosol] + arachidonate [extracellular space] + glutathionyl-leuc4 [cytosol] → Bicarbonate [extracellular space] + arachidonate [cytosol] + glutathionyl-leuc4 [extracellular space]. Resistance-Nodulation-Cell Division (RND) TCDB:2.A.60.1.5, encoded by SLCO1B1. PMID 11076396, 14579113. Closed in the default model.
- H2O [cytosol] + ATP [cytosol] + arachidonate [cytosol] → ADP [cytosol] + H+ [cytosol] + phosphate [cytosol] + arachidonate [extracellular space]. ATP-binding Cassette (ABC) TCDB:3.A.1.211.1, encoded by ABCA1. PMID 16858612.
- Bicarbonate [cytosol] + arachidonate [extracellular space] + S-glutathionyl-2-4-dinitrobenzene [cytosol] → Bicarbonate [extracellular space] + arachidonate [cytosol] + S-glutathionyl-2-4-dinitrobenzene [extracellular space]. Resistance-Nodulation-Cell Division (RND) TCDB:2.A.60.1.5, encoded by SLCO1B1. PMID 11076396, 14579113. Closed in the default model.
- Bicarbonate [cytosol] + Reduced glutathione [cytosol] + Leukotriene D4 [extracellular space] ⇌ Bicarbonate [extracellular space] + Reduced glutathione [extracellular space] + Leukotriene D4 [cytosol]. Resistance-Nodulation-Cell Division (RND) TCDB:2.A.60.1.2, encoded by SLCO2A1. PMID 11076394, 11076396, 14579113.
- Bicarbonate [cytosol] + Reduced glutathione [cytosol] + 20-hydroxy-arachidonate [extracellular space] ⇌ Bicarbonate [extracellular space] + Reduced glutathione [extracellular space] + 20-hydroxy-arachidonate [cytosol]. Resistance-Nodulation-Cell Division (RND) TCDB:2.A.60.1.2, encoded by SLCO2A1. PMID 11076394, 11076396, 14579113.
- 20-hydroxy-arachidonate [extracellular space] ⇌ 20-hydroxy-arachidonate [cytosol]. Organic anion transporter 5 Utilized transport, encoded by SLC22A10. PMID 11023036, 12739169, 12856180, 12883891, 1554704, 18021224, 4553030, 793184, 8725559, 8781017.
- Bicarbonate [cytosol] + Reduced glutathione [cytosol] + leukotriene A4(1-) [extracellular space] ⇌ Bicarbonate [extracellular space] + leukotriene A4(1-) [cytosol] + Reduced glutathione [extracellular space]. Resistance-Nodulation-Cell Division (RND) TCDB:2.A.60.1.2, encoded by SLCO2A1. PMID 11076394, 11076396, 14579113.
- Bicarbonate [cytosol] + Reduced glutathione [cytosol] + leukotriene B4(1-) [extracellular space] ⇌ Bicarbonate [extracellular space] + Reduced glutathione [extracellular space] + leukotriene B4(1-) [cytosol]. Resistance-Nodulation-Cell Division (RND) TCDB:2.A.60.1.2, encoded by SLCO2A1. PMID 11076394, 11076396, 14579113.
- Bicarbonate [cytosol] + Reduced glutathione [cytosol] + leukotriene F4 [extracellular space] ⇌ Bicarbonate [extracellular space] + Reduced glutathione [extracellular space] + leukotriene F4 [cytosol]. Resistance-Nodulation-Cell Division (RND) TCDB:2.A.60.1.2, encoded by SLCO2A1. PMID 11076394, 11076396, 14579113.
- Bicarbonate [cytosol] + Reduced glutathione [cytosol] + prostaglandin A1(1-) [extracellular space] ⇌ Bicarbonate [extracellular space] + Reduced glutathione [extracellular space] + prostaglandin A1(1-) [cytosol]. Resistance-Nodulation-Cell Division (RND) TCDB:2.A.60.1.2, encoded by SLCO2A1. PMID 11076394, 11076396, 14579113.
- prostaglandin A1(1-) [extracellular space] ⇌ prostaglandin A1(1-) [cytosol]. Organic anion transporter 5 Utilized transport, encoded by SLC22A10. PMID 11023036, 12739169, 12856180, 12883891, 1554704, 18021224, 4553030, 793184, 8725559, 8781017.
- Bicarbonate [cytosol] + Reduced glutathione [cytosol] + prostaglandin-a2 [extracellular space] ⇌ Bicarbonate [extracellular space] + Reduced glutathione [extracellular space] + prostaglandin-a2 [cytosol]. Resistance-Nodulation-Cell Division (RND) TCDB:2.A.60.1.2, encoded by SLCO2A1. PMID 11076394, 11076396, 14579113.
- prostaglandin-a2 [extracellular space] ⇌ prostaglandin-a2 [cytosol]. Organic anion transporter 5 Utilized transport, encoded by SLC22A10. PMID 11023036, 12739169, 12856180, 12883891, 1554704, 18021224, 4553030, 793184, 8725559, 8781017.
- Bicarbonate [cytosol] + Reduced glutathione [cytosol] + prostaglandin-b1 [extracellular space] ⇌ Bicarbonate [extracellular space] + Reduced glutathione [extracellular space] + prostaglandin-b1 [cytosol]. Resistance-Nodulation-Cell Division (RND) TCDB:2.A.60.1.2, encoded by SLCO2A1. PMID 11076394, 11076396, 14579113.
- prostaglandin-b1 [extracellular space] ⇌ prostaglandin-b1 [cytosol]. Organic anion transporter 5 Utilized transport, encoded by SLC22A10. PMID 11023036, 12739169, 12856180, 12883891, 1554704, 18021224, 4553030, 793184, 8725559, 8781017.
- Bicarbonate [cytosol] + Reduced glutathione [cytosol] + prostaglandin-b2 [extracellular space] ⇌ Bicarbonate [extracellular space] + Reduced glutathione [extracellular space] + prostaglandin-b2 [cytosol]. Resistance-Nodulation-Cell Division (RND) TCDB:2.A.60.1.2, encoded by SLCO2A1. PMID 11076394, 11076396, 14579113.
- prostaglandin-b2 [extracellular space] ⇌ prostaglandin-b2 [cytosol]. Organic anion transporter 5 Utilized transport, encoded by SLC22A10. PMID 11023036, 12739169, 12856180, 12883891, 1554704, 18021224, 4553030, 793184, 8725559, 8781017.
- Bicarbonate [cytosol] + Reduced glutathione [cytosol] + prostaglandin C1(1-) [extracellular space] ⇌ Bicarbonate [extracellular space] + Reduced glutathione [extracellular space] + prostaglandin C1(1-) [cytosol]. Resistance-Nodulation-Cell Division (RND) TCDB:2.A.60.1.2, encoded by SLCO2A1. PMID 11076394, 11076396, 14579113.
- prostaglandin C1(1-) [extracellular space] ⇌ prostaglandin C1(1-) [cytosol]. Organic anion transporter 5 Utilized transport, encoded by SLC22A10. PMID 11023036, 12739169, 12856180, 12883891, 1554704, 18021224, 4553030, 793184, 8725559, 8781017.
- Bicarbonate [cytosol] + Reduced glutathione [cytosol] + prostaglandin-c2 [extracellular space] ⇌ Bicarbonate [extracellular space] + Reduced glutathione [extracellular space] + prostaglandin-c2 [cytosol]. Resistance-Nodulation-Cell Division (RND) TCDB:2.A.60.1.2, encoded by SLCO2A1. PMID 11076394, 11076396, 14579113.
- prostaglandin-c2 [extracellular space] ⇌ prostaglandin-c2 [cytosol]. Organic anion transporter 5 Utilized transport, encoded by SLC22A10. PMID 11023036, 12739169, 12856180, 12883891, 1554704, 18021224, 4553030, 793184, 8725559, 8781017.
- Bicarbonate [cytosol] + Reduced glutathione [cytosol] + prostaglandin-d1 [extracellular space] ⇌ Bicarbonate [extracellular space] + Reduced glutathione [extracellular space] + prostaglandin-d1 [cytosol]. Resistance-Nodulation-Cell Division (RND) TCDB:2.A.60.1.2, encoded by SLCO2A1. PMID 11076394, 11076396, 14579113.
- prostaglandin-d1 [extracellular space] ⇌ prostaglandin-d1 [cytosol]. Organic anion transporter 5 Utilized transport, encoded by SLC22A10. PMID 11023036, 12739169, 12856180, 12883891, 1554704, 18021224, 4553030, 793184, 8725559, 8781017.
- Bicarbonate [cytosol] + Reduced glutathione [cytosol] + prostaglandin D2(1-) [extracellular space] ⇌ Bicarbonate [extracellular space] + Reduced glutathione [extracellular space] + prostaglandin D2(1-) [cytosol]. Resistance-Nodulation-Cell Division (RND) TCDB:2.A.60.1.2, encoded by SLCO2A1. PMID 11076394, 11076396, 14579113.
- Bicarbonate [cytosol] + Reduced glutathione [cytosol] + prostaglandin-d3 [extracellular space] ⇌ Bicarbonate [extracellular space] + Reduced glutathione [extracellular space] + prostaglandin-d3 [cytosol]. Resistance-Nodulation-Cell Division (RND) TCDB:2.A.60.1.2, encoded by SLCO2A1. PMID 11076394, 11076396, 14579113.
- prostaglandin-d3 [extracellular space] ⇌ prostaglandin-d3 [cytosol]. Organic anion transporter 5 Utilized transport, encoded by SLC22A10. PMID 11023036, 12739169, 12856180, 12883891, 1554704, 18021224, 4553030, 793184, 8725559, 8781017.
- Bicarbonate [cytosol] + Reduced glutathione [cytosol] + prostaglandin E1(1-) [extracellular space] ⇌ Bicarbonate [extracellular space] + prostaglandin E1(1-) [cytosol] + Reduced glutathione [extracellular space]. Resistance-Nodulation-Cell Division (RND) TCDB:2.A.60.1.2, encoded by SLCO2A1. PMID 11076394, 11076396, 14579113.
- Bicarbonate [cytosol] + Reduced glutathione [cytosol] + prostaglandin-e3 [extracellular space] ⇌ Bicarbonate [extracellular space] + Reduced glutathione [extracellular space] + prostaglandin-e3 [cytosol]. Resistance-Nodulation-Cell Division (RND) TCDB:2.A.60.1.2, encoded by SLCO2A1. PMID 11076394, 11076396, 14579113.
- prostaglandin-e3 [extracellular space] ⇌ prostaglandin-e3 [cytosol]. Organic anion transporter 5 Utilized transport, encoded by SLC22A10. PMID 11023036, 12739169, 12856180, 12883891, 1554704, 18021224, 4553030, 793184, 8725559, 8781017.
- Bicarbonate [cytosol] + Reduced glutathione [cytosol] + prostaglandin-f1alpha [extracellular space] ⇌ Bicarbonate [extracellular space] + Reduced glutathione [extracellular space] + prostaglandin-f1alpha [cytosol]. Resistance-Nodulation-Cell Division (RND) TCDB:2.A.60.1.2, encoded by SLCO2A1. PMID 11076394, 11076396, 14579113.
- prostaglandin-f1alpha [extracellular space] ⇌ prostaglandin-f1alpha [cytosol]. Organic anion transporter 5 Utilized transport, encoded by SLC22A10. PMID 11023036, 12739169, 12856180, 12883891, 1554704, 18021224, 4553030, 793184, 8725559, 8781017.
- Bicarbonate [cytosol] + Reduced glutathione [cytosol] + prostaglandin F2alpha(1-) [extracellular space] ⇌ Bicarbonate [extracellular space] + prostaglandin F2alpha(1-) [cytosol] + Reduced glutathione [extracellular space]. Resistance-Nodulation-Cell Division (RND) TCDB:2.A.60.1.2, encoded by SLCO2A1. PMID 11076394, 11076396, 14579113.
- Bicarbonate [cytosol] + Reduced glutathione [cytosol] + prostaglandin-f2beta [extracellular space] ⇌ Bicarbonate [extracellular space] + Reduced glutathione [extracellular space] + prostaglandin-f2beta [cytosol]. Resistance-Nodulation-Cell Division (RND) TCDB:2.A.60.1.2, encoded by SLCO2A1. PMID 11076394, 11076396, 14579113.
- prostaglandin-f2beta [extracellular space] ⇌ prostaglandin-f2beta [cytosol]. Organic anion transporter 5 Utilized transport, encoded by SLC22A10. PMID 11023036, 12739169, 12856180, 12883891, 1554704, 18021224, 4553030, 793184, 8725559, 8781017.
- Bicarbonate [cytosol] + Reduced glutathione [cytosol] + prostaglandin-g2 [extracellular space] ⇌ Bicarbonate [extracellular space] + Reduced glutathione [extracellular space] + prostaglandin-g2 [cytosol]. Resistance-Nodulation-Cell Division (RND) TCDB:2.A.60.1.2, encoded by SLCO2A1. PMID 11076394, 11076396, 14579113.
- prostaglandin-g2 [extracellular space] ⇌ prostaglandin-g2 [cytosol]. Organic anion transporter 5 Utilized transport, encoded by SLC22A10. PMID 11023036, 12739169, 12856180, 12883891, 1554704, 18021224, 4553030, 793184, 8725559, 8781017.
- Bicarbonate [cytosol] + Reduced glutathione [cytosol] + prostaglandin H2(1-) [extracellular space] ⇌ Bicarbonate [extracellular space] + Reduced glutathione [extracellular space] + prostaglandin H2(1-) [cytosol]. Resistance-Nodulation-Cell Division (RND) TCDB:2.A.60.1.2, encoded by SLCO2A1. PMID 11076394, 11076396, 14579113.
- Bicarbonate [cytosol] + Reduced glutathione [cytosol] + prostaglandin I2(1-) [extracellular space] ⇌ Bicarbonate [extracellular space] + Reduced glutathione [extracellular space] + prostaglandin I2(1-) [cytosol]. Resistance-Nodulation-Cell Division (RND) TCDB:2.A.60.1.2, encoded by SLCO2A1. PMID 11076394, 11076396, 14579113.
- Bicarbonate [extracellular space] + Sodium [extracellular space] ⇌ Bicarbonate [cytosol] + Sodium [cytosol]. bicarbonate transport (Na/HCO3 cotransport), encoded by SLC4A7. PMID 10993873, 14722772.
- Bicarbonate [cytosol] + Reduced glutathione [cytosol] + ursodeoxycholate [extracellular space] → Bicarbonate [extracellular space] + Reduced glutathione [extracellular space] + ursodeoxycholate [cytosol]. Resistance-Nodulation-Cell Division (RND) TCDB:2.A.60.1.14, encoded by SLCO1A2. PMID 11076394, 11076396, 14579113. Closed in the default model.
- 3 Bicarbonate [extracellular space] + Sodium [extracellular space] ⇌ 3 Bicarbonate [cytosol] + Sodium [cytosol]. Bicarbonate transport (Na/HCO3 1:3 cotransport), encoded by SLC4A5 or SLC4A4 or SLC4A5 or SLC4A5 or SLC4A5. PMID 11875267, 18077606. Na/hco3 co-transporter, expressed at the basolateral side, meant for uptake of hco3, expressed highly in the intestine (NBC1).
- Bicarbonate [cytosol] + Reduced glutathione [cytosol] + tauroursodeoxycholate [extracellular space] → Bicarbonate [extracellular space] + Reduced glutathione [extracellular space] + tauroursodeoxycholate [cytosol]. Resistance-Nodulation-Cell Division (RND) TCDB:2.A.60.1.14, encoded by SLCO1A2. PMID 11076394, 11076396, 14579113. Closed in the default model.
- Bicarbonate [cytosol] + Reduced glutathione [cytosol] + glycoursodeoxycholate [extracellular space] → Bicarbonate [extracellular space] + Reduced glutathione [extracellular space] + glycoursodeoxycholate [cytosol]. Resistance-Nodulation-Cell Division (RND) TCDB:2.A.60.1.14, encoded by SLCO1A2. PMID 11076394, 11076396, 14579113. Closed in the default model.
- Bicarbonate [cytosol] + glutathionyl-leuc4 [cytosol] + lithocholate [extracellular space] → Bicarbonate [extracellular space] + glutathionyl-leuc4 [extracellular space] + lithocholate [cytosol]. Resistance-Nodulation-Cell Division (RND) TCDB:2.A.60.1.14, encoded by SLCO1A2. PMID 11076394, 11076396, 14579113. Closed in the default model.
- Bicarbonate [cytosol] + S-glutathionyl-2-4-dinitrobenzene [cytosol] + lithocholate [extracellular space] → Bicarbonate [extracellular space] + S-glutathionyl-2-4-dinitrobenzene [extracellular space] + lithocholate [cytosol]. Resistance-Nodulation-Cell Division (RND) TCDB:2.A.60.1.14, encoded by SLCO1A2. PMID 11076394, 11076396, 14579113. Closed in the default model.
- Bicarbonate [cytosol] + S-glutathionyl-ethacrynic-acid [cytosol] + lithocholate [extracellular space] → Bicarbonate [extracellular space] + S-glutathionyl-ethacrynic-acid [extracellular space] + lithocholate [cytosol]. Resistance-Nodulation-Cell Division (RND) TCDB:2.A.60.1.14, encoded by SLCO1A2. PMID 11076394, 11076396, 14579113. Closed in the default model.
- Bicarbonate [cytosol] + taurolithocholate [extracellular space] + glutathionyl-leuc4 [cytosol] → Bicarbonate [extracellular space] + taurolithocholate [cytosol] + glutathionyl-leuc4 [extracellular space]. Resistance-Nodulation-Cell Division (RND) TCDB:2.A.60.1.14, encoded by SLCO1A2. PMID 11076394, 11076396, 14579113. Closed in the default model.
- Bicarbonate [cytosol] + taurolithocholate [extracellular space] + S-glutathionyl-2-4-dinitrobenzene [cytosol] → Bicarbonate [extracellular space] + taurolithocholate [cytosol] + S-glutathionyl-2-4-dinitrobenzene [extracellular space]. Resistance-Nodulation-Cell Division (RND) TCDB:2.A.60.1.14, encoded by SLCO1A2. PMID 11076394, 11076396, 14579113. Closed in the default model.
- Bicarbonate [cytosol] + taurolithocholate [extracellular space] + S-glutathionyl-ethacrynic-acid [cytosol] → Bicarbonate [extracellular space] + taurolithocholate [cytosol] + S-glutathionyl-ethacrynic-acid [extracellular space]. Resistance-Nodulation-Cell Division (RND) TCDB:2.A.60.1.14, encoded by SLCO1A2. PMID 11076394, 11076396, 14579113. Closed in the default model.
- Bicarbonate [cytosol] + glycolithocholate [extracellular space] + glutathionyl-leuc4 [cytosol] → Bicarbonate [extracellular space] + glycolithocholate [cytosol] + glutathionyl-leuc4 [extracellular space]. Resistance-Nodulation-Cell Division (RND) TCDB:2.A.60.1.14, encoded by SLCO1A2. PMID 11076394, 11076396, 14579113. Closed in the default model.
- Bicarbonate [cytosol] + glycolithocholate [extracellular space] + S-glutathionyl-2-4-dinitrobenzene [cytosol] → Bicarbonate [extracellular space] + glycolithocholate [cytosol] + S-glutathionyl-2-4-dinitrobenzene [extracellular space]. Resistance-Nodulation-Cell Division (RND) TCDB:2.A.60.1.14, encoded by SLCO1A2. PMID 11076394, 11076396, 14579113. Closed in the default model.
- Bicarbonate [cytosol] + glycolithocholate [extracellular space] + S-glutathionyl-ethacrynic-acid [cytosol] → Bicarbonate [extracellular space] + glycolithocholate [cytosol] + S-glutathionyl-ethacrynic-acid [extracellular space]. Resistance-Nodulation-Cell Division (RND) TCDB:2.A.60.1.14, encoded by SLCO1A2. PMID 11076394, 11076396, 14579113. Closed in the default model.
- Bicarbonate [cytosol] + glutathionyl-leuc4 [cytosol] + ursodeoxycholate [extracellular space] → Bicarbonate [extracellular space] + glutathionyl-leuc4 [extracellular space] + ursodeoxycholate [cytosol]. Resistance-Nodulation-Cell Division (RND) TCDB:2.A.60.1.14, encoded by SLCO1A2. PMID 11076394, 11076396, 14579113. Closed in the default model.
- Bicarbonate [cytosol] + S-glutathionyl-2-4-dinitrobenzene [cytosol] + ursodeoxycholate [extracellular space] → Bicarbonate [extracellular space] + S-glutathionyl-2-4-dinitrobenzene [extracellular space] + ursodeoxycholate [cytosol]. Resistance-Nodulation-Cell Division (RND) TCDB:2.A.60.1.14, encoded by SLCO1A2. PMID 11076394, 11076396, 14579113. Closed in the default model.
- Bicarbonate [cytosol] + S-glutathionyl-ethacrynic-acid [cytosol] + ursodeoxycholate [extracellular space] → Bicarbonate [extracellular space] + S-glutathionyl-ethacrynic-acid [extracellular space] + ursodeoxycholate [cytosol]. Resistance-Nodulation-Cell Division (RND) TCDB:2.A.60.1.14, encoded by SLCO1A2. PMID 11076394, 11076396, 14579113. Closed in the default model.
- Bicarbonate [cytosol] + tauroursodeoxycholate [extracellular space] + glutathionyl-leuc4 [cytosol] → Bicarbonate [extracellular space] + tauroursodeoxycholate [cytosol] + glutathionyl-leuc4 [extracellular space]. Resistance-Nodulation-Cell Division (RND) TCDB:2.A.60.1.14, encoded by SLCO1A2. PMID 11076394, 11076396, 14579113. Closed in the default model.
- Bicarbonate [cytosol] + tauroursodeoxycholate [extracellular space] + S-glutathionyl-2-4-dinitrobenzene [cytosol] → Bicarbonate [extracellular space] + tauroursodeoxycholate [cytosol] + S-glutathionyl-2-4-dinitrobenzene [extracellular space]. Resistance-Nodulation-Cell Division (RND) TCDB:2.A.60.1.14, encoded by SLCO1A2. PMID 11076394, 11076396, 14579113. Closed in the default model.
- Bicarbonate [cytosol] + tauroursodeoxycholate [extracellular space] + S-glutathionyl-ethacrynic-acid [cytosol] → Bicarbonate [extracellular space] + tauroursodeoxycholate [cytosol] + S-glutathionyl-ethacrynic-acid [extracellular space]. Resistance-Nodulation-Cell Division (RND) TCDB:2.A.60.1.14, encoded by SLCO1A2. PMID 11076394, 11076396, 14579113. Closed in the default model.
- Bicarbonate [cytosol] + glycoursodeoxycholate [extracellular space] + glutathionyl-leuc4 [cytosol] → Bicarbonate [extracellular space] + glycoursodeoxycholate [cytosol] + glutathionyl-leuc4 [extracellular space]. Resistance-Nodulation-Cell Division (RND) TCDB:2.A.60.1.14, encoded by SLCO1A2. PMID 11076394, 11076396, 14579113. Closed in the default model.
- Bicarbonate [cytosol] + glycoursodeoxycholate [extracellular space] + S-glutathionyl-2-4-dinitrobenzene [cytosol] → Bicarbonate [extracellular space] + glycoursodeoxycholate [cytosol] + S-glutathionyl-2-4-dinitrobenzene [extracellular space]. Resistance-Nodulation-Cell Division (RND) TCDB:2.A.60.1.14, encoded by SLCO1A2. PMID 11076394, 11076396, 14579113. Closed in the default model.
- Bicarbonate [cytosol] + glycoursodeoxycholate [extracellular space] + S-glutathionyl-ethacrynic-acid [cytosol] → Bicarbonate [extracellular space] + glycoursodeoxycholate [cytosol] + S-glutathionyl-ethacrynic-acid [extracellular space]. Resistance-Nodulation-Cell Division (RND) TCDB:2.A.60.1.14, encoded by SLCO1A2. PMID 11076394, 11076396, 14579113. Closed in the default model.
- Bicarbonate [cytosol] + glutathionyl-leuc4 [cytosol] + sulfoglycolithocholate(2-) [extracellular space] → Bicarbonate [extracellular space] + glutathionyl-leuc4 [extracellular space] + sulfoglycolithocholate(2-) [cytosol]. Resistance-Nodulation-Cell Division (RND) TCDB:2.A.60.1.14, encoded by SLCO1A2. PMID 11076394, 11076396, 14579113. Closed in the default model.
- Bicarbonate [cytosol] + S-glutathionyl-2-4-dinitrobenzene [cytosol] + sulfoglycolithocholate(2-) [extracellular space] → Bicarbonate [extracellular space] + S-glutathionyl-2-4-dinitrobenzene [extracellular space] + sulfoglycolithocholate(2-) [cytosol]. Resistance-Nodulation-Cell Division (RND) TCDB:2.A.60.1.14, encoded by SLCO1A2. PMID 11076394, 11076396, 14579113. Closed in the default model.
- Bicarbonate [cytosol] + S-glutathionyl-ethacrynic-acid [cytosol] + sulfoglycolithocholate(2-) [extracellular space] → Bicarbonate [extracellular space] + S-glutathionyl-ethacrynic-acid [extracellular space] + sulfoglycolithocholate(2-) [cytosol]. Resistance-Nodulation-Cell Division (RND) TCDB:2.A.60.1.14, encoded by SLCO1A2. PMID 11076394, 11076396, 14579113. Closed in the default model.
- Bicarbonate [cytosol] + glutathionyl-leuc4 [cytosol] + 2-[(4R)-4-[(1S,2S,5R,7R,10R,11S,14R,15R)-2,15-dimethyl-5-(sulfonatooxy)tetracyclo[8.7.0.0^{2,7}.0^{11,15}]heptadecan-14-yl]pentanamido]ethane-1-sulfonate [extracellular space] → Bicarbonate [extracellular space] + glutathionyl-leuc4 [extracellular space] + 2-[(4R)-4-[(1S,2S,5R,7R,10R,11S,14R,15R)-2,15-dimethyl-5-(sulfonatooxy)tetracyclo[8.7.0.0^{2,7}.0^{11,15}]heptadecan-14-yl]pentanamido]ethane-1-sulfonate [cytosol]. Resistance-Nodulation-Cell Division (RND) TCDB:2.A.60.1.14, encoded by SLCO1A2. PMID 11076394, 11076396, 14579113. Closed in the default model.
- Bicarbonate [cytosol] + S-glutathionyl-2-4-dinitrobenzene [cytosol] + 2-[(4R)-4-[(1S,2S,5R,7R,10R,11S,14R,15R)-2,15-dimethyl-5-(sulfonatooxy)tetracyclo[8.7.0.0^{2,7}.0^{11,15}]heptadecan-14-yl]pentanamido]ethane-1-sulfonate [extracellular space] → Bicarbonate [extracellular space] + S-glutathionyl-2-4-dinitrobenzene [extracellular space] + 2-[(4R)-4-[(1S,2S,5R,7R,10R,11S,14R,15R)-2,15-dimethyl-5-(sulfonatooxy)tetracyclo[8.7.0.0^{2,7}.0^{11,15}]heptadecan-14-yl]pentanamido]ethane-1-sulfonate [cytosol]. Resistance-Nodulation-Cell Division (RND) TCDB:2.A.60.1.14, encoded by SLCO1A2. PMID 11076394, 11076396, 14579113. Closed in the default model.
- Bicarbonate [cytosol] + S-glutathionyl-ethacrynic-acid [cytosol] + 2-[(4R)-4-[(1S,2S,5R,7R,10R,11S,14R,15R)-2,15-dimethyl-5-(sulfonatooxy)tetracyclo[8.7.0.0^{2,7}.0^{11,15}]heptadecan-14-yl]pentanamido]ethane-1-sulfonate [extracellular space] → Bicarbonate [extracellular space] + S-glutathionyl-ethacrynic-acid [extracellular space] + 2-[(4R)-4-[(1S,2S,5R,7R,10R,11S,14R,15R)-2,15-dimethyl-5-(sulfonatooxy)tetracyclo[8.7.0.0^{2,7}.0^{11,15}]heptadecan-14-yl]pentanamido]ethane-1-sulfonate [cytosol]. Resistance-Nodulation-Cell Division (RND) TCDB:2.A.60.1.14, encoded by SLCO1A2. PMID 11076394, 11076396, 14579113. Closed in the default model.
- Bicarbonate [cytosol] + sulfochenodeoxycholate [extracellular space] + glutathionyl-leuc4 [cytosol] → Bicarbonate [extracellular space] + sulfochenodeoxycholate [cytosol] + glutathionyl-leuc4 [extracellular space]. Resistance-Nodulation-Cell Division (RND) TCDB:2.A.60.1.14, encoded by SLCO1A2. PMID 11076394, 11076396, 14579113. Closed in the default model.
- Bicarbonate [cytosol] + sulfochenodeoxycholate [extracellular space] + S-glutathionyl-2-4-dinitrobenzene [cytosol] → Bicarbonate [extracellular space] + sulfochenodeoxycholate [cytosol] + S-glutathionyl-2-4-dinitrobenzene [extracellular space]. Resistance-Nodulation-Cell Division (RND) TCDB:2.A.60.1.14, encoded by SLCO1A2. PMID 11076394, 11076396, 14579113. Closed in the default model.
- Bicarbonate [cytosol] + sulfochenodeoxycholate [extracellular space] + S-glutathionyl-ethacrynic-acid [cytosol] → Bicarbonate [extracellular space] + sulfochenodeoxycholate [cytosol] + S-glutathionyl-ethacrynic-acid [extracellular space]. Resistance-Nodulation-Cell Division (RND) TCDB:2.A.60.1.14, encoded by SLCO1A2. PMID 11076394, 11076396, 14579113. Closed in the default model.
- Bicarbonate [cytosol] + bilirubin(2-) [extracellular space] + glutathionyl-leuc4 [cytosol] → Bicarbonate [extracellular space] + bilirubin(2-) [cytosol] + glutathionyl-leuc4 [extracellular space]. Resistance-Nodulation-Cell Division (RND) TCDB:2.A.60.1.14, encoded by SLCO1A2. PMID 11076396, 14579113. Closed in the default model.
- Bicarbonate [cytosol] + bilirubin(2-) [extracellular space] + S-glutathionyl-2-4-dinitrobenzene [cytosol] → Bicarbonate [extracellular space] + bilirubin(2-) [cytosol] + S-glutathionyl-2-4-dinitrobenzene [extracellular space]. Resistance-Nodulation-Cell Division (RND) TCDB:2.A.60.1.14, encoded by SLCO1A2. PMID 11076396, 14579113. Closed in the default model.
- Bicarbonate [cytosol] + bilirubin(2-) [extracellular space] + S-glutathionyl-ethacrynic-acid [cytosol] → Bicarbonate [extracellular space] + bilirubin(2-) [cytosol] + S-glutathionyl-ethacrynic-acid [extracellular space]. Resistance-Nodulation-Cell Division (RND) TCDB:2.A.60.1.14, encoded by SLCO1A2. PMID 11076396, 14579113. Closed in the default model.
- Bicarbonate [cytosol] + L-thyroxine [extracellular space] + glutathionyl-leuc4 [cytosol] → Bicarbonate [extracellular space] + L-thyroxine [cytosol] + glutathionyl-leuc4 [extracellular space]. Resistance-Nodulation-Cell Division (RND) TCDB:2.A.60.1.14, encoded by SLCO1A2. PMID 11076396, 14579113. Closed in the default model.
- L-thyroxine [extracellular space] ⇌ L-thyroxine [cytosol]. T4 transport via facilitated diffusion, encoded by SLC16A2. PMID 12871948, 7981683.
- Bicarbonate [cytosol] + L-thyroxine [extracellular space] + S-glutathionyl-2-4-dinitrobenzene [cytosol] → Bicarbonate [extracellular space] + L-thyroxine [cytosol] + S-glutathionyl-2-4-dinitrobenzene [extracellular space]. Resistance-Nodulation-Cell Division (RND) TCDB:2.A.60.1.14, encoded by SLCO1A2. PMID 11076396, 14579113. Closed in the default model.
- Bicarbonate [cytosol] + L-thyroxine [extracellular space] + S-glutathionyl-ethacrynic-acid [cytosol] → Bicarbonate [extracellular space] + L-thyroxine [cytosol] + S-glutathionyl-ethacrynic-acid [extracellular space]. Resistance-Nodulation-Cell Division (RND) TCDB:2.A.60.1.14, encoded by SLCO1A2. PMID 11076396, 14579113. Closed in the default model.
- Bicarbonate [cytosol] + 3,3',5-triiodo-L-thyronine [extracellular space] + glutathionyl-leuc4 [cytosol] → Bicarbonate [extracellular space] + 3,3',5-triiodo-L-thyronine [cytosol] + glutathionyl-leuc4 [extracellular space]. Resistance-Nodulation-Cell Division (RND) TCDB:2.A.60.1.14, encoded by SLCO1A2. PMID 11076396, 14579113. Closed in the default model.
- 3,3',5-triiodo-L-thyronine [extracellular space] ⇌ 3,3',5-triiodo-L-thyronine [cytosol]. T3 transport via facilitated diffusion, encoded by SLC16A2. PMID 12871948, 7981683.
- Bicarbonate [cytosol] + 3,3',5-triiodo-L-thyronine [extracellular space] + S-glutathionyl-2-4-dinitrobenzene [cytosol] → Bicarbonate [extracellular space] + 3,3',5-triiodo-L-thyronine [cytosol] + S-glutathionyl-2-4-dinitrobenzene [extracellular space]. Resistance-Nodulation-Cell Division (RND) TCDB:2.A.60.1.14, encoded by SLCO1A2. PMID 11076396, 14579113. Closed in the default model.
- Bicarbonate [cytosol] + 3,3',5-triiodo-L-thyronine [extracellular space] + S-glutathionyl-ethacrynic-acid [cytosol] → Bicarbonate [extracellular space] + 3,3',5-triiodo-L-thyronine [cytosol] + S-glutathionyl-ethacrynic-acid [extracellular space]. Resistance-Nodulation-Cell Division (RND) TCDB:2.A.60.1.14, encoded by SLCO1A2. PMID 11076396, 14579113. Closed in the default model.
- Bicarbonate [cytosol] + glutathionyl-leuc4 [cytosol] + reverse-triiodthyronine [extracellular space] → Bicarbonate [extracellular space] + glutathionyl-leuc4 [extracellular space] + reverse-triiodthyronine [cytosol]. Resistance-Nodulation-Cell Division (RND) TCDB:2.A.60.1.14, encoded by SLCO1A2. PMID 11076396, 14579113. Closed in the default model.
- Bicarbonate [cytosol] + S-glutathionyl-2-4-dinitrobenzene [cytosol] + reverse-triiodthyronine [extracellular space] → Bicarbonate [extracellular space] + S-glutathionyl-2-4-dinitrobenzene [extracellular space] + reverse-triiodthyronine [cytosol]. Resistance-Nodulation-Cell Division (RND) TCDB:2.A.60.1.14, encoded by SLCO1A2. PMID 11076396, 14579113. Closed in the default model.
- Bicarbonate [cytosol] + S-glutathionyl-ethacrynic-acid [cytosol] + reverse-triiodthyronine [extracellular space] → Bicarbonate [extracellular space] + S-glutathionyl-ethacrynic-acid [extracellular space] + reverse-triiodthyronine [cytosol]. Resistance-Nodulation-Cell Division (RND) TCDB:2.A.60.1.14, encoded by SLCO1A2. PMID 11076396, 14579113. Closed in the default model.
- Bicarbonate [cytosol] + prostaglandin E2(1-) [extracellular space] + glutathionyl-leuc4 [cytosol] → Bicarbonate [extracellular space] + prostaglandin E2(1-) [cytosol] + glutathionyl-leuc4 [extracellular space]. Resistance-Nodulation-Cell Division (RND) TCDB:2.A.60.1.14, encoded by SLCO1A2. PMID 11076396, 14579113. Closed in the default model.
- prostaglandin E2(1-) [extracellular space] ⇌ prostaglandin E2(1-) [cytosol]. prostaglandin uniport, encoded by (SLC22A2) or (SLC22A2) or (SLC22A1). PMID 12827517, 12883891, 9187257. electrogenic, Na indepdendent & rev NJ
- H2O [cytosol] + ATP [cytosol] + prostaglandin E2(1-) [cytosol] → ADP [cytosol] + H+ [cytosol] + phosphate [cytosol] + prostaglandin E2(1-) [extracellular space]. prostaglandine E2 transport (ATP-dependent), encoded by ABCC4. PMID 11447229, 12637526, 12835412.
- Bicarbonate [cytosol] + prostaglandin E2(1-) [extracellular space] + S-glutathionyl-2-4-dinitrobenzene [cytosol] → Bicarbonate [extracellular space] + prostaglandin E2(1-) [cytosol] + S-glutathionyl-2-4-dinitrobenzene [extracellular space]. Resistance-Nodulation-Cell Division (RND) TCDB:2.A.60.1.14, encoded by SLCO1A2. PMID 11076396, 14579113. Closed in the default model.
- Bicarbonate [cytosol] + prostaglandin E2(1-) [extracellular space] + S-glutathionyl-ethacrynic-acid [cytosol] → Bicarbonate [extracellular space] + prostaglandin E2(1-) [cytosol] + S-glutathionyl-ethacrynic-acid [extracellular space]. Resistance-Nodulation-Cell Division (RND) TCDB:2.A.60.1.14, encoded by SLCO1A2. PMID 11076396, 14579113. Closed in the default model.
- Bicarbonate [cytosol] + arachidonate [extracellular space] + S-glutathionyl-ethacrynic-acid [cytosol] → Bicarbonate [extracellular space] + arachidonate [cytosol] + S-glutathionyl-ethacrynic-acid [extracellular space]. Resistance-Nodulation-Cell Division (RND) TCDB:2.A.60.1.5, encoded by SLCO1B1. PMID 11076396, 14579113. Closed in the default model.
- Bicarbonate [cytosol] + leukotriene C4(2-) [extracellular space] + glutathionyl-leuc4 [cytosol] → Bicarbonate [extracellular space] + leukotriene C4(2-) [cytosol] + glutathionyl-leuc4 [extracellular space]. Resistance-Nodulation-Cell Division (RND) TCDB:2.A.60.1.5, encoded by SLCO1B1. PMID 11076396, 14579113. Closed in the default model.
- leukotriene C4(2-) [extracellular space] ⇌ leukotriene C4(2-) [cytosol]. Organic anion transporter 5 Utilized transport, encoded by SLC22A10. PMID 11023036, 12739169, 12856180, 12883891, 1554704, 18021224, 4553030, 793184, 8725559, 8781017.